POLR2L: pathway-derived functional interactions
Reactome functional interaction network. Organism: Homo sapiens.

- POLR2L acts on [activation, catalysis, inhibition, same complex, same reaction, shared input] H3-3A, H4C1.
- POLR2L acts on [catalysis, same complex, shared input] ACIN1, AQR, BCAS2, BUD13, BUD31, C9ORF78, CACTIN, CASC3, CCAR1, CCDC12, CDC40, CDC5L, CHERP, CRNKL1, CTNNBL1, CWC15, CWC22, CWC25, CWC27, DDX41, DDX42, DDX46, DHX16, DHX35, DHX38, DHX8, DNAJC8, EIF4A3, ELL2, ELL3, FAM32A, FAM50A, GPATCH1, GPKOW, GTF2A1, GTF2A2, GTF2B, GTF2E1, GTF2E2, HSPA8, ICE1, ICE2, INTS1, INTS10, INTS11, INTS12, INTS13, INTS14, INTS2, INTS3, INTS4, INTS5, INTS6, INTS7, INTS8, INTS9, ISY1, LENG1, MAGOH, MAGOHB, MFAP1, NABP1, NABP2, NKAP, NSRP1, PHF5A, PLRG1, PNN, PPIE, PPIG, PPIL1, PPIL2, PPIL3, PPIL4, PPP1R8, PPWD1, PRCC, PRKRIP1, PRPF18, PRPF19, PRPF38A, PUF60, RBM17, RBM22, RBM5, RBM8A, RBMX2, RNF113A, RNPS1, RPS27A, SAP18, SDE2, SF3A1, SF3A2, SF3A3, SF3B1, SF3B2, SF3B3, SF3B4, SF3B5, SF3B6, SLU7, SMNDC1, SNIP1, SNRPA1, SNRPB2, SNRPN, SNW1, STEEP1, SYF2, TAF1, TAF10, TAF11, TAF12, TAF13, TAF15, TAF1L, TAF2, TAF3, TAF4, TAF4B, TAF5, TAF6, TAF7, TAF9, TAF9B, TBP, TCERG1, U2SURP, UBA52, UBB, UBC, UBL5, UPF3B, WBP4, WDR70, XAB2, YJU2, ZC3H8, ZMAT2, ZNF830.
- POLR2L acts on [catalysis, shared input] CWF19L2, GCFC2, TFIP11.
- POLR2L acts on and is acted on by [activation, catalysis, same complex, same reaction, shared input] H3C1, H3C15.
- POLR2L acts on and is acted on by [activation, catalysis, same complex, shared input] ELL.
- POLR2L acts on and is acted on by [catalysis, same complex, same reaction, shared input] POLR2A, POLR2B, POLR2C, POLR2D, POLR2E, POLR2F, POLR2G, POLR2H, POLR2I, POLR2J, POLR2K.
- POLR2L acts on and is acted on by [catalysis, same complex, shared input] CCNH, CDK7, DHX15, ERCC2, ERCC3, GTF2F1, GTF2F2, GTF2H1, GTF2H2, GTF2H3, GTF2H4, GTF2H5, MNAT1, PQBP1, SNRPB, SNRPD1, SNRPD2, SNRPD3, SNRPE, SNRPF, SNRPG, WBP11.
- POLR2L acts on and is inhibited (-) by [activation, inhibition, same complex, same reaction, shared input] EGR2.
- POLR2L acts on and is inhibited (-) by [activation, inhibition] HOXB3.
- POLR2L is acted on by [activation, same complex, shared input] SUPT4H1, SUPT5H.
- POLR2L is acted on by [activation, same complex] PCF11.
- POLR2L is acted on by [activation] CBX3, GSK3B, HOXA1, MYBL1, NFIA, NFIB, NFIC, NFIX, SSB, SSU72.
- POLR2L is acted on by [catalysis, same complex, same reaction, shared input] ASH2L, DPY30, KDM6A, KMT2C, KMT2D, NCOA6, PAGR1, PAXIP1, RBBP5, WDR5.
- POLR2L is acted on by [catalysis, same complex, shared input] CCNK, CCNT1, CCNT2, CDK9, CTDP1.
- POLR2L is acted on by [catalysis] LIG1, LIG3, METTL14, METTL3, WTAP, XRCC1.
- POLR2L is acted on by [expression control, same complex, same reaction, shared input] EP300.
- POLR2L is functionally linked, without direction, to [activation, inhibition, same complex, shared input] ESRP1, ESRP2, HNRNPA1, HNRNPF, HNRNPH1, HNRNPM, PTBP1, RBFOX2, TIA1, TIAL1.
- POLR2L is functionally linked, without direction, to [same complex, same reaction, shared input] HOXB1, MEIS1, NCOA3, PBX1, PKNOX1, RARA, RARG, RXRA.
- POLR2L is functionally linked, without direction, to [same complex, shared input] AFF4, AGO1, AGO2, ALYREF, BAZ1B, BDP1, BRF1, BRF2, CAVIN1, CDC73, CDK12, CREBBP, CTCF, CTR9, CUL4A, CUL4B, DDB1, DDX21, DDX23, DDX39B, DDX5, DEK, DHX9, EAF1, EAF2, EFTUD2, ELOA, ELOA2, ELOB, ELOC, ERCC1, ERCC4, ERCC5, ERCC6, ERCC8, ESR1, FUS, GTF3A, GTF3C1, GTF3C2, GTF3C3, GTF3C4, GTF3C5, GTF3C6, HNRNPA2B1, HNRNPA3, HNRNPC, HNRNPD, HNRNPH2, HNRNPK, HNRNPL, HNRNPR, HNRNPU, HTATSF1, IK, IWS1, KAT2A, KAT2B, LEO1, LSM2, LSM3, LSM4, LSM5, LSM6, LSM7, LSM8, LUC7L3, MAFB, MLLT1, MLLT3, MTREX, MYBBP1A, MYO1C, NCBP1, NCBP2, NELFA, NELFB, NELFCD, NELFE, PAF1, PAX6, PCBP1, PCBP2, PCNA, PDCD7, PHAX, POLD1, POLD2, POLD3, POLD4, POLK, POLR1A, POLR1B, POLR1C, POLR1D, POLR1E, POLR1F, POLR1G, POLR1H, POU2F1, POU2F2, PPIH, PRP4K, PRPF3, PRPF31, PRPF4, PRPF40A, PRPF6, PRPF8, RARB, RBM10, RBM25, RBM39, RBM42, RBM7, RBMX, RBX1, RFC1, RFC2, RFC3, RFC4, RFC5, RNGTT, RNMT, RNPC3, RPA1, RPA2, RPA3, RPAP2, RPRD1A, RPRD1B, RPRD2, RRN3, RTF1, SART1, SF1, SKIC8, SMARCA5, SMU1, SNAPC1, SNAPC2, SNAPC3, SNAPC4, SNAPC5, SNRNP200, SNRNP25, SNRNP27, SNRNP35, SNRNP40, SNRNP48.
- POLR2L is functionally linked, without direction, to [same complex, shared input] SNRNP70, SNRPA, SNRPC, SNU13, SP1, SRRM1, SRRM2, SRRT, SRSF1, SRSF10, SRSF11, SRSF12, SRSF2, SRSF3, SRSF4, SRSF5, SRSF6, SRSF7, SRSF8, SRSF9, SSRP1, SUGP1, SUPT16H, SUPT6H, TAF1A, TAF1B, TAF1C, TAF1D, TAF8, TCEA1, TRA2B, TTF1, TXNL4A, U2AF1, U2AF1L4, U2AF2, UBTF, USP39, USP7, UVSSA, XPA, YBX1, YY1, ZCRB1, ZMAT5, ZNF143, ZRSR2.
- POLR2L is functionally linked, without direction, to [same complex] CD2BP2, CLP1, CPSF1, CPSF2, CPSF3, CPSF4, CPSF6, CPSF7, CRCP, CSTF1, CSTF2, CSTF2T, CSTF3, ELAVL1, ELAVL2, FIP1L1, HNRNPA0, HNRNPUL1, JUN, NUDT21, PABPN1, PAPOLA, POLR3A, POLR3B, POLR3C, POLR3D, POLR3E, POLR3F, POLR3G, POLR3GL, POLR3H, POLR3K, SYMPK, WDR33.
- POLR2L is functionally linked, without direction, to [same reaction] CNOT6, CNOT9, PIAS2, ZNF335.
- POLR2L is functionally linked, without direction, to [shared input] ACTB, AJUBA, COPS2, COPS3, COPS4, COPS5, COPS6, COPS7A, COPS7B, COPS8, EED, EZH2, GPS1, HDAC3, NCOR1, PCGF2, RBBP4, RBBP7, SUZ12.
- POLR2L is inhibited by (-) [inhibition] ACD, ATRX, DAXX, POT1, TERF1, TERF2, TERF2IP, TINF2.